Organism: Streptomycetaceae
Source: RegPrecise 3
Regulator type: Transcription factor
Regulation mode: repressor
Genomes: Streptomyces coelicolor A3(2) (4 genes); Streptomyces avermitilis MA-4680 (4 genes); Streptomyces griseus subsp. griseus NBRC 13350 (4 genes); Streptomyces scabiei 87.22 (4 genes)
Most common sites: AGCCCACAAGTTGTGG, GCACAAGATGTATGCT, ACACAACATGTGGGGG, TCCCCACATCTAGTGG, ACACAACATCTGGGGG, ACACAAGATGTGGGGG

Regulated gene orthologs, most conserved first:
- nrdR (Ribonucleotide reductase transcriptional regulator NrdR): 4 of 4 genomes (SCO5804, SAV_2462, SGR_1716, SCAB_24641)
- nrdJ (Ribonucleotide reductase of class II (coenzyme B12-dependent) (EC 1.17.4.1)): 4 of 4 genomes (SCO5805, SAV_2461, SGR_1715, SCAB_24631)
- nrdA (Ribonucleotide reductase of class Ia (aerobic), alpha subunit (EC 1.17.4.1)): 4 of 4 genomes (SCO5226, SAV_3026, SGR_2299, SCAB_30261)
- nrdB (Ribonucleotide reductase of class Ia (aerobic), beta subunit (EC 1.17.4.1)): 4 of 4 genomes (SCO5225, SAV_3027, SGR_2300, SCAB_30271)

Regulog: NrdR - Streptomycetaceae
Biological process: Deoxyribonucleotide biosynthesis
Effector: Deoxyribonucleotides
Regulator family: NrdR
